BIK (BCL2-interacting killer (apoptosis-inducing))
Signalling relations curated in SPIKE. Organism: Homo sapiens.

- Member of: BH3 fam (family)
- Upstream: BCL2L2 inhibits (-) BIK by physical interaction [Holmgreen 1999, PMID 10381646]
- Interacts with: BCL2 (Y2H) [PMID 17145710]; BCL2L1 (IP) [PMID 16189514]; BCL2L2 (Y2H) [PMID 15694340, 17145710]; BCL2A1 (IP) [PMID 16189514]; MCL1 (Y2H) [PMID 16697956, 17145710]; IGKV2D-30 [PMID 15694340]